acetyltransferase
KEGG ortholog K27307
Symbol: tmaT
EC: 2.3.1.-

Functional classification
* KEGG Orthology (KO) > Not Included in Pathway or Brite > Unclassified: metabolism > Enzymes with EC numbers

Genes in model organisms
* Mycobacterium tuberculosis H37Rv: Rv0228

Cross-references
* COG: COG1835

References
* Yamaryo-Botte Y et al. Acetylation of trehalose mycolates is required for efficient MmpL-mediated membrane transport in Corynebacterineae. ACS Chem Biol 10:734-46 (2015) PMID:25427102
